Organism: Helicobacter pylori (strain Shi470)

Member: Lipid-A-disaccharide synthase, gene lpxB (HPSH_02475), UniProt B2USW3, EC 2.4.1.182
  a lipid X + a UDP-2-N,3-O-bis[(3R)-3-hydroxyacyl]-alpha-D-glucosamine = a lipid A disaccharide + UDP + H(+) [RHEA:67828]
  Evidence for the pathway: by sequence model

Pathway: LPS lipid A biosynthesis (bacterial outer membrane biogenesis) in Helicobacter pylori (strain Shi470).
